Pathway figure: USP15 acts as a “biological thermostat” in the TGFB signaling pathway
Paper: The Regulations of Deubiquitinase USP15 and Its Pathophysiological Mechanisms in Diseases. Chon-Kit Chou, et al. Int J Mol Sci. 2017 Mar;18(3):483. PMC5372499, Figure 3
Possible Homo sapiens genes, matched automatically to the figure's text: SMAD7, USP15, SMURF2

Caption: USP15 acts as a “biological thermostat” in the TGF-β signaling pathway. USP15 competes with the action of SMAD7-SMURF2 complex that trends to promote the ubiquitination of type-1 TGF-β receptor. USP15 participates in deubiquitination of the monomeric ubiquitin from R-SMADs, which participates in transcription of TGF-β target genes. Protein ubiquitination is indicated by the presence of an attached ubiquitin moiety (Ub). The phosphate group (P) is shown as a red sphere.
